# Coagulation factor X (F10, UniProt P00742)

Organism: Homo sapiens
Cofactors: Calcium
EC: 3.4.21.6

## Function
Factor Xa is a vitamin K-dependent glycoprotein that converts prothrombin to thrombin in the presence of factor Va, calcium and phospholipid during blood clotting

## Reactions it takes part in
Coagulation factor X => Coagulation factor Xa; catalysed by Tenase complex, Tissue factor:Coagulation factor VIIa